Reaction: cholesterol,NADPH-hemoprotein reductase:oxygen oxidoreductase (7alpha-hydroxylating)
KEGG reaction R01463

## Equation
Cholesterol + Oxygen + [Reduced NADPH---hemoprotein reductase] <=> 7alpha-Hydroxycholesterol + [Oxidized NADPH---hemoprotein reductase] + H2O

## Compounds
* H2O (C00001, H2O)
* Oxygen (C00007, O2)
* Cholesterol (C00187, C27H46O)
* [Reduced NADPH---hemoprotein reductase] (C03024)
* [Oxidized NADPH---hemoprotein reductase] (C03161)
* 7alpha-Hydroxycholesterol (C03594, C27H46O2)

## Substrate-product pairs
* Cholesterol / 7alpha-Hydroxycholesterol (RC00524)

## Pathways
* Primary bile acid biosynthesis (map00120)
* Metabolic pathways (map01100)

## Modules
* Bile acid biosynthesis, cholesterol => cholate/chenodeoxycholate (M00104)

## Enzymes
* cholesterol 7alpha-monooxygenase (EC 1.14.14.23)

## Orthologs
* cholesterol 7alpha-monooxygenase (CYP7A1, K00489): human CYP7A1

## Cross-references
* RHEA: 21815
